Complex: Non-canonical FBXO45-MYCBP2-SKP1 E3 ubiquitin ligase complex
Organism: Homo sapiens
Complex Portal accession: CPX-8004
Also called: Noncanonical PAM-FBXO45-SKP1 complex
Assembly: Heterotetramer

E3 ubiquitin ligase which catalyzes the transfer of ubiquitin from an E2 enzyme to a substrate bound to a substrate receptor by promoting the formation of an isopeptide bond between the Ub carboxy-terminus and specific lysine side chains on the substrate. FBXO45-MYCBP2-SKP1 target proteins include the Nicotinamide/nicotinate-nucleotide adenylyltransferase NMNAT2 (Q9BZQ4) that acts as an axon maintenance factor thus playing a role in neuromuscular synaptogenesis, axon pathfinding and neuronal migration.

Properties: FBXO45 binds directly to MYCBP2, the RING E3 ubiquitin ligase. SKP1 interacts only with the F-box protein FBXO45 and facilitates increased binding of FBXO45 to the ubiquitination substrate.

Gene Ontology: synaptic assembly at neuromuscular junction (GO:0051124); ubiquitin ligase complex (GO:0000151); proteasome-mediated ubiquitin-dependent protein catabolic process (GO:0043161); ubiquitin binding (GO:0043130); ubiquitin protein ligase activity (GO:0061630)

Components:
MYCBP2 (E3 ubiquitin-protein ligase MYCBP2, UniProt O75592), 1 copy
FBXO45 (F-box/SPRY domain-containing protein 1, UniProt P0C2W1), 1 copy
SKP1 (S-phase kinase-associated protein 1, UniProt P63208), 1 copy

EC: 2.3.2.32
Evidence: biological system reconstruction evidence based on inference from background scientific knowledge used in manual assertion (ECO:0005547)
References: PMID 34445249, PMID 15520277, PMID 29997255